UAMC00132
Rattus norvegicus, Comparative Toxicogenomics Database, MeSH C524159

Interactions in context:
- UAMC00132 inhibits the reaction [[DPP8 protein co-treated with DPP9 protein] results in increased cleavage of alanylproline-4-nitroanilide] (PMID 19188489)
- UAMC00132 inhibits the reaction [[DPP8 protein co-treated with DPP9 protein] results in increased cleavage of glycylproline 4-nitroanilide] (PMID 19188489)
